Organism: Homo sapiens
Category: Metabolic

Compounds and other labels in the diagram:
Amino acids; Protein

Pathway: Tildrakizumab Drug Metabolism (SMP0129216)